GOLPH3: pathway-derived functional interactions
Reactome functional interaction network. Organism: Homo sapiens.

GOLPH3 is acted on by [expression control] ATF1.